CCL28 (Homo sapiens): relations recorded in Comparative Toxicogenomics Database

CCL28 is affected by 4,4'-sulfonyldiphenol [PMID 27685785]; Arsenic [PMID 24675094]; S-(1,2-dichlorovinyl)-L-cysteine [PMID 35811015]; aflatoxin B1 [PMID 27153756]; aristolochic acid A [PMID 33212167]; benzo[a]pyrene [PMID 20106945, 27901495]; bisphenol A [PMID 31601247]; cadmium atom [PMID 29741670]; decabromodiphenyl ether [PMID 24834073]; dimethyl sulfoxide [PMID 24834073]; fulvestrant [PMID 31601247]; hydralazine [PMID 17183730]; lipopolysaccharide [PMID 35811015]; nickel atom [PMID 24768652]; nickel sulfate [PMID 22714537]; ozone [PMID 23033980, 35430440]; valproic acid [PMID 17183730]; zoledronic acid [PMID 24714768].